15-Oxo-beta-bilirubin (cpd31267) in ModelSEED biochemistry

formula C33H32N4O7, charge -2, mass 598.2427; SMILES C=CC1=C(C)/C(=C/c2[nH]c(C(=O)c3[nH]c(/C=C4\NC(=O)C(C)=C4CCC(=O)[O-])c(CCC(=O)[O-])c3C)c(C)c2C=C)NC1=O; InChIKey ULCYRFMKALIVKM-BIBXUMTPSA-L

KEGG C20667; ChEBI 74362

Formed in:
- 4 O2 + Heme + 4 AH2 <=> 4 H2O + CO + Fe+2 + 4 A + 15-Oxo-beta-bilirubin (rxn40290)
- 4 O2 + Heme + 12 H+ + 5 Donor-H2 <=> 4 H2O + Formaldehyde + Fe+2 + 5 Sulfur-Acceptors + 15-Oxo-beta-bilirubin (rxn50638)